Organism: Homo sapiens
Modification: cleavage

Substrates and sites (the sources may list a subunit or partner of the modifying enzyme):
1. C3: Arg671 [SIGNOR; PMID 26489954]; Arg748 [SIGNOR; PMID 26489954]

Enzyme: CFB
Protein name: Complement factor B